Reaction: 2-aminophenol:oxygen oxidoreductase
KEGG reaction R08762

Equation:
2 2-Aminophenol + Oxygen <=> 2 6-Iminocyclohexa-2,4-dienone + 2 H2O

Compounds:
  H2O (C00001, H2O)
  Oxygen (C00007, O2)
  2-Aminophenol (C01987, C6H7NO)
  6-Iminocyclohexa-2,4-dienone (C17500, C6H5NO)

Substrate-product pairs:
  2-Aminophenol / 6-Iminocyclohexa-2,4-dienone (RC02320)

Enzymes:
  o-aminophenol oxidase (EC 1.10.3.4)

Comment:
  the former part of multi-step reaction (see R00074, R08762+R08763)
  subsequently R08763

Cross-references:
  RHEA: 14684
